Caption: (1) Autophagosome biogenesis is locally regulated at synapses and increases in response to neuronal activity. ATG9, the only transmembrane protein in the core autophagy pathway, undergoes exo‐ and endocytosis in an activity‐dependent manner and couples autophagosome biogenesis at presynaptic sites with the activity‐dependent synaptic vesicle cycle. (2) At the postsynapse, autophagic ATG8/LC3 containing vesicles can be generated in dendrites upon induction of long‐term depression (LTD). Collectively, this mechanism contributes to the removal of PSD‐95 from synapses, which in turn leads to an increase in AMPAR surface mobility, as well as removal of AMPAR raising the possibility that autophagy pathway is involved in activity‐dependent synaptic changes. (3) Synaptic activity reduces the motility of autophagosomes in dendrites and (4) increases their presence in dendrites. (5) Amphisomes, hybrid organelles resulting from the fusion of autophagosomes with endosomal compartments, enable local TrkB signaling at bouton. This promotes neurotransmitter release and might serve to mediate activity‐dependent synaptic changes. (6) Neuronal ER‐phagy is involved in regulation of pre‐synaptic excitatory neurotransmission by controlling the axonal endoplasmic reticulum and calcium release from ER stores.
Paper: The needs of a synapse—How local organelles serve synaptic proteostasis. Katarzyna M Grochowska, et al. EMBO J. 2022 Apr;41(7):e110057. PMC8982616, F5
Pathway figure: Autophagy in pre‐ and postsynaptic function
